Automatic matches of the figure's words to Homo sapiens gene names (unchecked): LSM2, LSM4, LSM3, LSM7, LSM6, LSM1, LSM5, LSM8

Caption: Subcellular localization and function of the eukaryotic LSM complexes. LSM1 protein promotes the assembly of the LSM1-7 complex in the cytoplasm. This complex is a critical component of the decapping machinery and, therefore, plays an essential role in the 5′-3′ mRNA decay pathway. LSM8, however, directs the formation of the LSM2-8 complex in the nucleus. This complex physically interacts with the oligo-U tract of the U6 snRNA to block its degradation by exonucleases. The LSM2-8 complex is a core component of the spliceosome and, coherently, participates in the splicing reaction.
Paper: Emerging Roles of LSM Complexes in Posttranscriptional Regulation of Plant Response to Abiotic Stress. Rafael Catalá, et al. Front Plant Sci. 2019;10:167. PMC6401655, F1
Pathway figure: Subcellular localization and function of the eukaryotic LSM complexes
